A lipid-related gene of Arabidopsis thaliana (LIPID MAPS Proteome Database).

GO function: diacylglycerol O-acyltransferase activity (IEA)
GO process: glycerolipid biosynthetic process (IEA)
Domains: O-acyltransferase, WSD1, C-terminal; O-acyltransferase, WSD1, N-terminal

Name of this entry: AT3G49190, O-acyltransferase (WSD1-like) family protein (Arabidopsis thaliana).